EC 3.1.1.73: feruloyl esterase (BRENDA) (part 10 of 13)
Reaction: feruloyl-polysaccharide + H2O = ferulate + Polysaccharide

Wasko, A.; Szwajgier, D.; Polak-Berecka, M. The role of ferulic acid esterase in the growth of Lactobacillus helveticus in the presence of phenolic acids and their derivatives (2014), Eur. Food Res. Technol., 238, 299-306.
Organisms: Lactobacillus helveticus, Lactobacillus helveticus T103, Lactobacillus helveticus T159
Protein: constitutive enzyme [Lactobacillus helveticus, Lactobacillus helveticus T103, Lactobacillus helveticus T159]
Natural substrates and products: methyl ferulate + H2O -> ferulate + methanol [Lactobacillus helveticus, Lactobacillus helveticus T159, Lactobacillus helveticus T103]; methyl vanillate + H2O -> vanillate + methanol [Lactobacillus helveticus, Lactobacillus helveticus T159, Lactobacillus helveticus T103]
Inhibitors (-): MIC values of cell growth inhibitors, overview. No inhibition by 4-OH-phenylacetic acid and methyl syringate [Lactobacillus helveticus]
Function: physiological function (the enzyme activity can cause inhibition of cell growth due to production of toxic phenolic products, overview) [Lactobacillus helveticus]
Source tissue: culture condition:methyl ferulate-grown cell [Lactobacillus helveticus]; culture condition:methyl vanillate-grown cell [Lactobacillus helveticus]
pH optimum: 7.2 (assay at) [Lactobacillus helveticus]
Temperature optimum: 42 °C (assay at) [Lactobacillus helveticus]
Names used: FAE [Lactobacillus helveticus]; ferulic acid esterase [Lactobacillus helveticus]

Nieter, A.; Haase-Aschoff, P.; Linke, D.; Nimtz, M.; Berger, R.G. A halotolerant type A feruloyl esterase from Pleurotus eryngii (2014), Fungal Biol., 118, 348-357.
Organisms: Pleurotus eryngii
Protein: faea (V6BP73) (type A feruloyl esterase)
Natural substrates and products: the enzyme alone releases only little ferulic acid from destarched wheat bran, whereas after addition of Trichoderma viride xylanase the concentration of ferulic acid increases more than 20fold
Substrates and products: ethyl 4-hydroxybenzoate + H2O -> ethanol + 4-hydroxybenzoate (low activity); ethyl ferulate + H2O -> ferulate + ethanol; gallic acid + H2O -> ? (low activity); methyl 4-coumarate + H2O -> 4-coumarate + methanol; methyl 4-hydroxybenzoate + H2O -> methanol + 4-hydroxybenzoate (low activity); methyl ferulate + H2O -> ferulate + methanol; methyl sinapinate + H2O -> sinapate + methanol; propyl 4-hydroxybenzoate + H2O -> propanol + 4-hydroxybenzoate (low activity)
Metals and ions: Ca2+ (addition of 50 mM increases the initial activity by 10-20%); K+ (addition of 50 mM increases the initial activity by 10-20%); Li+ (addition of 50 mM increases the initial activity by 10-20%); Mg2+ (addition of 50 mM increases the initial activity by 10-20%); no or poor effects by Fe2+, Fe3+, Cu2+, Ni2+, Ca2+, K+ at 5 mM; NaCl (in the presence of 3 M activity of the enzyme increases by 28%)
Inhibitors (-): acetone (strong inhibition); acetonitrile (strong inhibition); Co2+ (inhibitory at 5 mM); diethyl ether (strong inhibition); DMF (strong inhibition); DMSO (strong inhibition); ethanol (strong inhibition); Hg2+ (inhibitory at 5 mM); isobutyl alcohol (strong inhibition); Li+ (inhibitory at 5 mM); methanol (complete inhibition); Mg2+ (inhibitory at 5 mM); Mn2+ (inhibitory at 5 mM); no inhibition by EDTA; n-heptane; n-hexane; PMSF (50-100% inhibition at 1 mM dependent on the buffer system); SDS (95% inhibition at 5 mM); tert-butyl methyl ether (strong inhibition); Toluene (strong inhibition); Zn2+ (inhibitory at 5 mM)
KM: 0.15 mM for methyl ferulate (pH 5.0, 37°C)
kcat: 0.85 s-1 for methyl ferulate (pH 5.0, 37°C)
Function: the catalytic triad of Ser-Glu-His is unique among feruloyl esterases, the enzyme has a G-X-S-X-G motif
Localisation: extracellular
Post-translational modification: glycoprotein (four potential N-glycosylation sites at positions 132, 360, 396, and 521 are identified and the presence of at least one glycopeptide with mainly high mannose type glycans by ESI-MS/MS confirmed)
Subunits: monomer (1 * 67000, SDS-PAGE, 1 * 59200, about, sequence calculation); peptide mapping, overview
Molecular weight: 59200 Da (1 * 67000, SDS-PAGE, 1 * 59200, about, sequence calculation); 67000 Da (gel filtration)
pH optimum: 5
pH range: 3.5-7 (activity range with 50% of maximal activity within this range, rapid decrease in activity above pH 8.0)
Temperature optimum: 50 °C
pI: 5.2 (isoelectric focussing)
Purification: native extracellular enzyme by ultrafiltration, cation exchange and hydrophobic interaction chromatography, and gel filtration to homogeneity
Names used: FAE; PeFaeA; type A FAE; type A feruloyl esterase

Chandrasekharaiah, M.; Thulasi, A.; Vijayarani, K.; Kumar, D.P.; Santosh, S.S.; Palanivel, C.; Jose, V.L.; Sampath, K.T. Expression and biochemical characterization of two novel feruloyl esterases derived from fecal samples of Rusa unicolor and Equus burchelli (2012), Gene, 500, 134-139.
Organisms: Equus quagga burchellii, Rusa unicolor
Protein: F8SUI8 (gene tvmz2a, type-D feruloyl esterase) [Equus quagga burchellii]; F8SUI7 (gene tvms10a, type-D feruloyl esterase) [Rusa unicolor]
Substrates and products: ethyl ferulate + H2O -> ethanol + ferulate [Equus quagga burchellii, Rusa unicolor]; the enzyme is capable of releasing ferulic acid and diferulic acid from untreated crude plant cell wall materials [Equus quagga burchellii, Rusa unicolor]
Specific activity: 10.4 µmol/min/mg (purified recombinant enzyme, pH 8.0, 38°C) [Equus quagga burchellii]; 16.6 µmol/min/mg (purified recombinant enzyme, pH 7.0, 35°C) [Rusa unicolor]
Subunits: x * 18600, recombinant His6-tagged enzyme, SDS-PAGE [Rusa unicolor]; x * 31200, recombinant His6-tagged enzyme, SDS-PAGE [Equus quagga burchellii]
Molecular weight: 18600 Da (x * 18600, recombinant His6-tagged enzyme, SDS-PAGE) [Rusa unicolor]; 31200 Da (x * 31200, recombinant His6-tagged enzyme, SDS-PAGE) [Equus quagga burchellii]
pH optimum: 7 [Rusa unicolor]; 8 [Equus quagga burchellii]
pH range: 4-9 (activity range) [Equus quagga burchellii, Rusa unicolor]
Temperature optimum: 35 °C [Rusa unicolor]; 38 °C [Equus quagga burchellii]
Temperature range: 10-55 °C (activity range, 55% of maximal activity within the range of 24.6-44.5°C) [Equus quagga burchellii, Rusa unicolor]
Thermal stability: 40 °C (purified recombinant His-tagged enzyme, 60 min, completely stable) [Equus quagga burchellii, Rusa unicolor]; 45 °C (above, purified recombinant His-tagged enzyme, 60 min, rapid inactivation, loss of 68% activity after 5 min) [Equus quagga burchellii, Rusa unicolor]; 75 °C (purified recombinant His-tagged enzyme, inactivation) [Equus quagga burchellii, Rusa unicolor]
Cloning: DNA and amino acid sequence determination and analysis, expression of His6-tagged enzyme in Escherichia coli strain BL21 [Equus quagga burchellii, Rusa unicolor]
Purification: recombinant His6-tagged enzyme from Escherichia coli strain BL21 by nickel affinity chromatography [Equus quagga burchellii, Rusa unicolor]
Names used: Tvms10a [Rusa unicolor]; Tvmz2a [Equus quagga burchellii]

Wang, L.; Ma, Z.; Du, F.; Wang, H.; Ng, T.B. Feruloyl esterase from the edible mushroom Panus giganteus: a potential dietary supplement (2014), J. Agric. Food Chem., 62, 7822-7827.
Organisms: Pleurotus giganteus
Natural substrates and products: the single purified enzyme brings about the release of ferulic acid from wheat bran and corn bran, and the amount released from wheat bran rises to 51.9% (of the total amount) by the synergistic action of xylanase
Substrates and products: 4-nitrophenyl acetate + H2O -> 4-nitrophenol + acetate; 4-nitrophenyl butyrate + H2O -> 4-nitrophenol + butyrate; 4-nitrophenyl caproate + H2O -> 4-nitrophenol + caproate; methyl 4-coumarate + H2O -> 4-coumarate + methanol; methyl caffeate + H2O -> caffeic acid + methanol; methyl ferulate + H2O -> ferulate + methanol; no activity with 4-nitrophenyl palmitate and 4-nitrophenyl stearate
Inhibitors (-): Al3+ (40% inhibition at 5 mM); Ca2+ (60% inhibition at 5 mM); Cd2+ (60% inhibition at 5 mM); Cu2+ (40% inhibition at 5 mM); K+ (40% inhibition at 5 mM); Mg2+ (40% inhibition at 5 mM); Mn2+ (60% inhibition at 5 mM); Pb2+ (20% inhibition at 5 mM); Zn2+ (40% inhibition at 5 mM)
KM: 0.36 mM for methyl ferulate (pH 5.0, 37°C)
Specific activity: 170 µmol/min/mg (purified enzyme, pH 5.0, 37°C)
Source tissue: fruit body (fresh)
Subunits: x * 61000, SDS-PAGE
Molecular weight: 61000 Da (x * 61000, SDS-PAGE)
pH optimum: 4
pH range: 2-7 (60% of maximal activity at pH 2.0, maximal activity at pH 4.0, very low activity at pH 7.0, inactive at pH 8.0)
Temperature optimum: 40 °C
Temperature range: 20-90 °C (68% of maximal activity at 20°C, 45% at 90°C, inactivation at 100°C)
Thermal stability: 100 °C (inactivation)
Purification: native enzyme 130.8fold from fruiting bodies by two different steps of anion exchange chromatography, and gel filtration
Names used: FAE

Gong, Y.Y.; Yin, X.; Zhang, H.M.; Wu, M.C.; Tang, C.D.; Wang, J.Q.; Pang, Q.F. Cloning, expression of a feruloyl esterase from Aspergillus usamii E001 and its applicability in generating ferulic acid from wheat bran (2013), J. Ind. Microbiol. Biotechnol., 40, 1433-1441.
Organisms: Aspergillus usamii, Aspergillus usamii E001
Protein: isolated from the soil in China, gene AufaeA, type-A feruloyl esterase [Aspergillus usamii, Aspergillus usamii E001]
Substrates and products: methyl ferulate + H2O -> methanol + ferulate [Aspergillus usamii, Aspergillus usamii E001]
Metals and ions: the enzyme activity is not significantly affected by EDTA and metal ions tested, i.e. Na+, Li+, Ca2+, Co2+, Ba2+, Fe2+, Mg2+, Cu2+, Mn2+, Sn2+, Zn2+, Fe3+, Al3+ [Aspergillus usamii]
KM: Michaelis-Menten kinetics [Aspergillus usamii]; 4.64 mM for methyl ferulate (pH 5.0, 45°C) [Aspergillus usamii]
Function: the enzyme shows a synergistic interaction with the Aspergillus usamii GH family 11 xylanase A. Three-dimensional structure determination, modeling, overview. The enzyme has a globular shape with a catalytic triad Ser133-Asp194-His247, and is composed mainly of one major nine-stranded beta-sheet, two minor two-stranded beta-sheets, and seven alpha-helices, core topology is alpha/beta-hydrolase fold [Aspergillus usamii]
Post-translational modification: glycoprotein (one putative N-linked glycosylation site in the AuFaeA sequence) [Aspergillus usamii]
Subunits: x * 36000, recombinant enzyme, SDS-PAGE, x * 28300, about, sequence calculation [Aspergillus usamii]
Molecular weight: 28300 Da (x * 36000, recombinant enzyme, SDS-PAGE, x * 28300, about, sequence calculation) [Aspergillus usamii]; 36000 Da (x * 36000, recombinant enzyme, SDS-PAGE, x * 28300, about, sequence calculation) [Aspergillus usamii]
pH optimum: 5 (recombinant enzyme) [Aspergillus usamii]
Temperature optimum: 45 °C (recombinant enzyme) [Aspergillus usamii]
Temperature range: 30-60 °C (activity range) [Aspergillus usamii]
pI: 4.3 (sequence calculation) [Aspergillus usamii]
pH stability: 4-6.5 (purified recombinant enzyme, highly stable within this range) [Aspergillus usamii]
Thermal stability: 45 °C (purified recombinant enzyme, highly stable below) [Aspergillus usamii]; 50 °C (purified recombinant enzyme, loss of 45% activity after 60 min) [Aspergillus usamii]; 55 °C (purified recombinant enzyme, loss of 50% activity after 5 min, inactivation after 40 min) [Aspergillus usamii]
Cloning: gene AufaeA, subcloning in Escherichia coli strains DH5alpha and JM109, expression in Pichia pastoris strain GS115, the enzyme is secreted [Aspergillus usamii]
Purification: recombinnat extracellular enzyme from Pichia pastoris strain GS115 by ammonium sulfate fractionation, dialysis, and ultrafiltration [Aspergillus usamii]
Names used: AuFaeA [Aspergillus usamii]

Udatha, D.B.; Mapelli, V.; Panagiotou, G.; Olsson, L. Common and distant structural characteristics of feruloyl esterase families from Aspergillus oryzae (2012), PLoS ONE, 7, e39473.
Organisms: Aspergillus oryzae, Aspergillus oryzae ATCC 42149
Protein: AO090010000573 (Q2TWG0), AO090010000320 (Q2TX21), AO090103000242 (Q2TYH6), AO090166000079 (Q2U9N5), AO090102000013 (Q2UBD6), AO090026000375 (Q2UF27), AO090023000615 (Q2UH24), AO090023000047 (Q2UII1), faeB-2 (Q2UMX6), faeA (Q2UNW5), faeB-1 (Q2UP89), axeA (Q75P26) (AO090010000573 (Q2TWG0): isozyme A.O.6; isozyme A.O.6; AO090010000320 (Q2TX21): isozyme A.O.1; isozyme A.O.1; AO090103000242 (Q2TYH6): isozyme A.O.7; isozyme A.O.7; AO090166000079 (Q2U9N5): isozyme A.O.8; isozyme A.O.8; AO090102000013 (Q2UBD6): isozyme A.O.3; isozyme A.O.3; AO090026000375 (Q2UF27): isozyme A.O.9; isozyme A.O.9; AO090023000615 (Q2UH24): isozyme A.O.12; isozyme A.O.12; AO090023000047 (Q2UII1): isozyme A.O.2; isozyme A.O.2; faeB-2 (Q2UMX6): isozyme A.O.11; isozyme A.O.11; faeA (Q2UNW5): isozyme A.O.4; isozyme A.O.4; faeB-1 (Q2UP89): isozyme A.O.13; isozyme A.O.13; axeA (Q75P26): isozyme A.O.5; isozyme A.O.5) [Aspergillus oryzae, Aspergillus oryzae ATCC 42149]
Function: evolution (the isozyme A.O.1 belongs to the subfamily FEF 4A of the ferouyl esterase family, structural similarities in the secondary structure elements of FEF subfamily members, structure modeling, overview) [Aspergillus oryzae]; evolution (the isozyme A.O.11 belongs to the subfamily FEF 4B of the ferouyl esterase family, structural similarities in the secondary structure elements of FEF subfamily members, structure modeling, overview) [Aspergillus oryzae]; evolution (the isozyme A.O.12 belongs to the subfamily FEF 11A of the ferouyl esterase family, structural similarities in the secondary structure elements of FEF subfamily members, structure modeling, overview) [Aspergillus oryzae]; evolution (the isozyme A.O.13 belongs to the subfamily FEF 12B of the ferouyl esterase family, structural similarities in the secondary structure elements of FEF subfamily members, structure modeling, overview) [Aspergillus oryzae]; evolution (the isozyme A.O.2 belongs to the subfamily FEF 4A of the ferouyl esterase family, structural similarities in the secondary structure elements of FEF subfamily members, structure modeling, overview) [Aspergillus oryzae]; evolution (the isozyme A.O.3 belongs to the subfamily FEF 4B of the ferouyl esterase family, structural similarities in the secondary structure elements of FEF subfamily members, structure modeling, overview) [Aspergillus oryzae]; evolution (the isozyme A.O.4 belongs to the subfamily FEF 6B of the ferouyl esterase family, structural similarities in the secondary structure elements of FEF subfamily members, structure modeling, overview) [Aspergillus oryzae]; evolution (the isozyme A.O.5 belongs to the subfamily FEF 6B of the ferouyl esterase family, structural similarities in the secondary structure elements of FEF subfamily members, structure modeling, overview) [Aspergillus oryzae]; evolution (the isozyme A.O.6 belongs to the subfamily FEF 7A of the ferouyl esterase family, structural similarities in the secondary structure elements of FEF subfamily members, structure modeling, overview) [Aspergillus oryzae]; evolution (the isozyme A.O.7 belongs to the subfamily FEF 7A of the ferouyl esterase family, structural similarities in the secondary structure elements of FEF subfamily members, structure modeling, overview) [Aspergillus oryzae]; evolution (the isozyme A.O.8 belongs to the subfamily FEF 7A of the ferouyl esterase family, structural similarities in the secondary structure elements of FEF subfamily members, structure modeling, overview) [Aspergillus oryzae]; evolution (the isozyme A.O.9 belongs to the subfamily FEF 7A of the ferouyl esterase family, structural similarities in the secondary structure elements of FEF subfamily members, structure modeling, overview) [Aspergillus oryzae]; active site residues of isozyme A.O.2 are Ser183, Asp419 and His465 [Aspergillus oryzae]; active site residues of isozyme A.O.8 are Ser177, Asp401, and His437 [Aspergillus oryzae]
Cloning: subcloning in Escherichia coli strain TOP10, recombinant expression of the His-tagged enzyme in Pichia pastoris strain SMD1168H [Aspergillus oryzae]
Purification: recombinant His-tagged enzyme from Pichia pastoris strain SMD1168H by nickel affinity chromatography and ultrafiltration [Aspergillus oryzae]
Names used: A.O.1 [Aspergillus oryzae]; A.O.11 [Aspergillus oryzae]; A.O.12 [Aspergillus oryzae]; A.O.13 [Aspergillus oryzae]; A.O.2 [Aspergillus oryzae]; A.O.3 [Aspergillus oryzae]; A.O.4 [Aspergillus oryzae]; A.O.5 [Aspergillus oryzae]; A.O.6 [Aspergillus oryzae]; A.O.7 [Aspergillus oryzae]; A.O.8 [Aspergillus oryzae]; A.O.9 [Aspergillus oryzae]

Uraji, M.; Arima, J.; Inoue, Y.; Harazono, K.; Hatanaka, T. Application of two newly identified and characterized feruloyl esterases from Streptomyces sp. in the enzymatic production of ferulic acid from agricultural biomass (2014), PLoS ONE, 9, e104584.
Organisms: Streptomyces cinnamoneus
Protein: isozymes R18 and R43 identified from screening of feruloyl esterases from a Streptomyces esterase library, overview
Substrates and products: 4-nitrophenyl butyrate + H2O -> 4-nitrophenol + butyrate; ethyl ferulate + H2O -> ethanol + ferulate; methyl 4-coumarate + H2O -> 4-coumarate + methanol; methyl caffeate + H2O -> caffeic acid + methanol; methyl ferulate + H2O -> methanol + ferulate; methyl sinapinate + H2O -> sinapate + methanol; methyl vanillate + H2O -> vanillate + methanol; two isozymes from Streptomyces cinnamoneus, R18 and R43, individually show the ability to produce ferulate from corn bran. Combination with other Streptomyces enzymes, namely xylanase and alpha-L-arabinofuranosidase, increases ferulate production from biomass such as corn bran, defatted rice bran, and wheat bran
Inhibitors (-): Co2+; Fe3+ (strong inhibition of isozyme R18, weak inhibition of isozyme R43); Ni2+; PMSF; Zn2+ (strong inhibition of both isozymes)
KM: 0.17 mM for 4-nitrophenyl butyrate (isozyme R43, pH 7.0, 50°C); 0.54 mM for methyl sinapinate (isozyme R43, pH 7.0, 50°C); 1.96 mM for ethyl ferulate (isozyme R43, pH 7.0, 50°C); 2.61 mM for methyl caffeate (isozyme R43, pH 7.0, 50°C); 3 mM for methyl 4-coumarate (isozyme R43, pH 7.0, 50°C); 3.31 mM for methyl caffeate (isozyme R18, pH 7.0, 50°C); 4.28 mM for ethyl ferulate (isozyme R18, pH 7.0, 50°C); 4.31 mM for methyl 4-coumarate (isozyme R18, pH 7.0, 50°C); 4.41 mM for methyl ferulate (isozyme R43, pH 7.0, 50°C); 4.99 mM for methyl ferulate (isozyme R18, pH 7.0, 50°C); 9.4 mM for methyl sinapinate (isozyme R18, pH 7.0, 50°C)
Specific activity: 0.07 µmol/min/mg (purified recombinant isozyme R18, pH 7.0, 50°C, substrate 4-nitrophenylbutyrate); 0.37 µmol/min/mg (purified recombinant isozyme R43, pH 7.0, 50°C, substrate methyl vanillate); 0.49 µmol/min/mg (purified recombinant isozyme R43, pH 7.0, 50°C, substrate 4-nitrophenylbutyrate); 1.1 µmol/min/mg (purified recombinant isozyme R43, pH 7.0, 50°C, substrate methyl sinapinate); 1.54 µmol/min/mg (purified recombinant isozyme R43, pH 7.0, 50°C, substrate methyl caffeate); 1.89 µmol/min/mg (purified recombinant isozyme R18, pH 7.0, 50°C, substrate methyl vanillate); 5.4 µmol/min/mg (purified recombinant isozyme R18, pH 7.0, 50°C, substrate methyl caffeate); 6.75 µmol/min/mg (purified recombinant isozyme R43, pH 7.0, 50°C, substrate methyl 4-coumarate); 10.02 µmol/min/mg (purified recombinant isozyme R43, pH 7.0, 50°C, substrate ethyl ferulate); 10.9 µmol/min/mg (purified recombinant isozyme R18, pH 7.0, 50°C, substrate methyl sinapinate); 13.75 µmol/min/mg (purified recombinant isozyme R18, pH 7.0, 50°C, substrate methyl 4-coumarate); 18.97 µmol/min/mg (purified recombinant isozyme R18, pH 7.0, 50°C, substrate ethyl ferulate); 19.8 µmol/min/mg (purified recombinant isozyme R43, pH 7.0, 50°C, substrate methyl ferulate); 23.07 µmol/min/mg (purified recombinant isozyme R18, pH 7.0, 50°C, substrate methyl ferulate)
Function: physiological function (feruloyl esterase is a key bacterial enzyme involved in ferulate production from agricultural biomass)
Localisation: extracellular (the R18 sequence contains a signal sequence at the N-terminal. Although R43 has no signal peptide for secretion, the enzyme is secreted by the Streptomyces protein expression system)
Subunits: x * 38000, extracellular isozyme R18, SDS-PAGE, x * 52000, extracellular isozyme R43, SDS-PAGE
Molecular weight: 38000 Da (x * 38000, extracellular isozyme R18, SDS-PAGE, x * 52000, extracellular isozyme R43, SDS-PAGE); 52000 Da (x * 38000, extracellular isozyme R18, SDS-PAGE, x * 52000, extracellular isozyme R43, SDS-PAGE)
pH optimum: 7 (isozyme R43); 7.5-8 (isozyme R18)
pH range: 5-9 (activity range, isozymes R18 and R43)
Temperature optimum: 40 °C (isozyme R43); 50 °C (isozyme R18)
Temperature range: 15-50 °C (activity range, isozyme R43); 20-50 °C (activity range, isozyme R18)
Thermal stability: 25-40 °C (isozyme R43, thermolabile, 30 min, loss of 50% activity at 25°C, inactivation at 40°C); 50-60 °C (isozyme R18, 30 min, completely stable up to 50°C, inactivation at 60°C)
Names used: FAE

Tai, E.; Hsieh, P.; Sheu, S. Effect of polygalacturonase and feruloyl esterase from Aspergillus tubingensis on demucilage and quality of coffee beans (2014), Process Biochem., 49, 1274-1280.
Organisms: Aspergillus tubingensis
Natural substrates and products: crude enzyme extracts, containing feruloyl esterase and polygalacturonase, removes the mucilage of coffee cherries within 3 h, which is substantially more efficient than traditional fermentation, the viscosity of coffee mucilage is reduced to 80% by a 3-h treatment with the crude enzyme extract at 50°C. Total chlorogenic acid in the green beans decreases to 67.3%, while a decline of only 14.3% is observed in the traditionally fermented group. On the other hand, chlorogenic acid lactones in the roasted beans are reduced to 63.9%, and a 37.2% decline in the chlorogenic acid content is detected
Source tissue: solid-state fermentation with pectin and destarched wheatbran as carbon sources
pH optimum: 6 (assay at)
Temperature optimum: 37 °C (assay at)
Application: food industry (potential for the application of Aspergillus tubingensis enzyme extract in coffee processing. Crude enzyme extracts, containing feruloyl esterase and polygalacturonase, removes the mucilage of coffee cherries within 3 h, which is substantially more efficient than traditional fermentation, the viscosity of coffee mucilage is reduced to 80% by a 3-h treatment with the crudeenzyme extract at 50°C. Total chlorogenic acid in the green beans decreases to 67.3%, while a decline of only 14.3% is observed in the traditionally fermented group. On the other hand, chlorogenic acid lactones in the roasted beans are reduced to 63.9%, and a 37.2% decline in the chlorogenic acid content is detected)

Zhang, S.B.; Zhai, H.C.; Wang, L.; Yu, G.H. Expression, purification and characterization of a feruloyl esterase A from Aspergillus flavus (2013), Protein Expr. Purif., 92, 36-40.
Organisms: Aspergillus flavus, Aspergillus flavus CBE332.1
Protein: type-A feruloyl esterase [Aspergillus flavus, Aspergillus flavus CBE332.1]
Substrates and products: methyl 4-coumarate + H2O -> 4-coumarate + methanol [Aspergillus flavus, Aspergillus flavus CBE332.1]; methyl caffeate + H2O -> caffeic acid + methanol [Aspergillus flavus, Aspergillus flavus CBE332.1]; methyl ferulate + H2O -> ferulate + methanol [Aspergillus flavus, Aspergillus flavus CBE332.1]; methyl sinapinate + H2O -> sinapate + methanol [Aspergillus flavus, Aspergillus flavus CBE332.1]; release ferulic acid from steam exploded corn stalk by the enzyme in concert with Geobacillus stearothermophilus xylanase mutant [Aspergillus flavus, Aspergillus flavus CBE332.1]
KM: Michaelis-Menten kinetics [Aspergillus flavus]; 0.26 mM for methyl sinapinate (pH 5.5, 40°C, recombinant enzyme) [Aspergillus flavus]; 0.31 mM for methyl 4-coumarate (pH 5.5, 40°C, recombinant enzyme) [Aspergillus flavus]; 0.44 mM for methyl ferulate (pH 5.5, 40°C, recombinant enzyme) [Aspergillus flavus]
kcat: 0.27 s-1 for methyl 4-coumarate (pH 5.5, 40°C, recombinant enzyme) [Aspergillus flavus]; 0.9 s-1 for methyl sinapinate (pH 5.5, 40°C, recombinant enzyme) [Aspergillus flavus]; 2.21 s-1 for methyl ferulate (pH 5.5, 40°C, recombinant enzyme) [Aspergillus flavus]
kcat/KM: 0.88 mM-1 s-1 for methyl 4-coumarate (pH 5.5, 40°C, recombinant enzyme) [Aspergillus flavus]; 3.48 mM-1 s-1 for methyl sinapinate (pH 5.5, 40°C, recombinant enzyme) [Aspergillus flavus]; 5.02 mM-1 s-1 for methyl ferulate (pH 5.5, 40°C, recombinant enzyme) [Aspergillus flavus]
Source tissue: mycelium [Aspergillus flavus]
Subunits: x * 40000, recombinant enzyme, SDS-PAGE, x * 28164, sequence calculation [Aspergillus flavus]
Molecular weight: 28164 Da (x * 40000, recombinant enzyme, SDS-PAGE, x * 28164, sequence calculation) [Aspergillus flavus]; 40000 Da (x * 40000, recombinant enzyme, SDS-PAGE, x * 28164, sequence calculation) [Aspergillus flavus]
pH optimum: 5.5 (recombinant enzyme) [Aspergillus flavus]
pH range: 4.5-6 (90% of maximum activity within this range) [Aspergillus flavus]
Temperature optimum: 58 °C (recombinant enzyme) [Aspergillus flavus]
Temperature range: 40-65 °C (activity range, overview) [Aspergillus flavus]
pH stability: 4.5-8 (purified recombinant enzyme, 60 min, 40°C, stable at) [Aspergillus flavus]
Thermal stability: 40 °C (purified enzyme, pH 4.5-8.0, 60 min, stable) [Aspergillus flavus]
Cloning: recombinant expression in Pichia pastoris [Aspergillus flavus]
Purification: recombinant enzyme from Pichia pastoris [Aspergillus flavus]
Application: the enzyme is a promising biocatalyst for biomass degradation [Aspergillus flavus]
Names used: AfFaeA [Aspergillus flavus]; feruloyl esterase A [Aspergillus flavus]

Suzuki, K.; Hori, A.; Kawamoto, K.; Thangudu, R.R.; Ishida, T.; Igarashi, K.; Samejima, M.; Yamada, C.; Arakawa, T.; Wakagi, T.; Koseki, T.; Fushinobu, S. Crystal structure of a feruloyl esterase belonging to the tannase family: A disulfide bond near a catalytic triad (2014), Proteins, 82, 2857-2867.
Organisms: Aspergillus oryzae
Function: evolution (the enzyme belongs to the fungal tannase family); the enzyme structure consists of a catalytic alpha/beta-hydrolase fold domain and a large lid domain with a unique fold, binding models of substrates and docking analysis, overview. The catalytic triad of the enzyme comprises residues Ser203, Asp417, and His457, and the serine and histidine residues are directly connected by a disulfide bond of the neighboring cysteine residues, Cys202 and Cys458. The CS-D-HC structural motif plays an essential role in the function of the active site
Post-translational modification: glycoprotein (the recombinant extracellular enzyme is deglycosylated by endoglycosidase H)
Variants: C202A (site-directed mutagenesis, almost inactive mutant); C202A/C458A (site-directed mutagenesis, almost inactive mutant); C458A (site-directed mutagenesis, almost inactive mutant)
Subunits: dimer (2 * 55000, recombinant deglycosylated enzyme, SDS-PAGE, 2 * 67000, recombinant glycosylated enzyme, SDS-PAGE)
Molecular weight: 55000 Da (2 * 55000, recombinant deglycosylated enzyme, SDS-PAGE, 2 * 67000, recombinant glycosylated enzyme, SDS-PAGE); 67000 Da (2 * 55000, recombinant deglycosylated enzyme, SDS-PAGE, 2 * 67000, recombinant glycosylated enzyme, SDS-PAGE); 101000 Da (recombinant deglycosylated enzyme, gel filtration)
pH optimum: 7 (assay at)
Temperature optimum: 37 °C (assay at)
Crystal structure: purified recombinant deglycosylated enzyme, untreated or as iodine derivative, mixing of 0.001 ml of 30 mg/ml protein in 5 mM HEPES-NaOH, pH 7.0, with 0.001 ml of reservoir solution containing 20% PEG 1000 and 0.1M Tris-HCl, pH 7.0, hanging drop vapor diffusion method, 20°C, X-ray diffraction structure determination and analysis at 1.5-2.4 A resolution, modeling
Cloning: recombinant expression in Pichia pastoris strain KM71H, the enzyme is secreted
Purification: recombinant extracellular enzyme from Pichia pastoris strain KM71H culture supernatant by ammonium sulfate fractionation, anion exchange chromatography, and deglycosylation with endoglycosidase H, followed by hydrophobic interaction chromatography
Names used: AoFaeB; FAE B

Li, J.; Zhang, S.; Yi, Z.; Pei, X.; Wu, Z. Removal of the free cysteine residue reduces irreversible thermal inactivation of feruloyl esterase: evidence from circular dichroism and fluorescence spectra (2015), Acta Biochim. Biophys. Sin. (Shanghai), 47, 612-619.
Organisms: Aspergillus niger
Protein: faeA (O42807)
Variants: D93G/S187F (about 13fold increaase in catalytic turnover efficiency); D93G/S187F/C235I (specific activity similar to wild-type, significant increase in thermal stability); D93G/S187F/C235N (specific activity similar to wild-type, significant increase in thermal stability); D93G/S187F/C235R (specific activity similar to wild-type, significant increase in thermal stability); D93G/S187F/C235S (specific activity similar to wild-type, significant increase in thermal stability); D93G/S187F/C235V (specific activity similar to wild-type, significant increase in thermal stability)
Thermal stability: the unfolding of the parental enzyme is irreversible on all the tested conditions, while that of the Cys235 mutants is reversible, and their ability to refold is highly dependent on the denaturing temperature. Mutants denatured at 75°C are able to efficiently reverse the unfolding to regain native structure during the cooling process; 60 °C (wild-type half-life 8.3 min, half-lifes of mutants D93G/S187/C235I, D93G/S187F/C235N, D93G/S187F/C235S, D93G/S187F/C235V, D93G/S187F/C235R 9.8 to 14 min); 70 °C (wild-type half-life 1.6 min, half-lifes of mutants D93G/S187/C235I, D93G/S187F/C235N, D93G/S187F/C235S, D93G/S187F/C235V, D93G/S187F/C235R 21 to 63 min)
Cloning: expression in Pichia pastoris
Renaturation: the thermal unfolding of the parental enzyme is irreversible on all the tested conditions, while that of the Cys235 mutants is reversible, and their ability to refold is highly dependent on the denaturing temperature. Mutants denatured at 75°C are able to efficiently reverse the unfolding to regain native structure during the cooling process
Names used: FAEA

Liu, S.; Bischoff, K.; Anderson, A.; Rich, J. Novel feruloyl esterase from Lactobacillus fermentum NRRL B-1932 and analysis of the recombinant enzyme produced in Escherichia coli (2016), Appl. Environ. Microbiol., 82, 5068-5076.
Organisms: Limosilactobacillus fermentum, Limosilactobacillus fermentum NRRL B-1932
Substrates and products: 4-methylumbelliferyl p-trimethylammonio cinnamate + H2O -> 4-methylumbelliferone + p-trimethylammonio cinnamate [Limosilactobacillus fermentum, Limosilactobacillus fermentum NRRL B-1932]; 4-nitrophenyl acetate + H2O -> 4-nitrophenol + acetate [Limosilactobacillus fermentum, Limosilactobacillus fermentum NRRL B-1932]
Subunits: x * 29600, SDS-PAGE, x * 27100, calculated [Limosilactobacillus fermentum]
Molecular weight: 27100 Da [Limosilactobacillus fermentum]; 29600 Da [Limosilactobacillus fermentum]
pH optimum: 6.5 [Limosilactobacillus fermentum]
Temperature optimum: 37 °C [Limosilactobacillus fermentum]
Cloning: expression in Escherichia coli [Limosilactobacillus fermentum]

Hunt, C.; Tanksale, A.; Haritos, V. Biochemical characterization of a halotolerant feruloyl esterase from Actinomyces spp.: refolding and activity following thermal deactivation (2016), Appl. Microbiol. Biotechnol., 100, 1777-1787.
Organisms: Actinomyces sp. oral taxon 448, Actinomyces sp. oral taxon 448 F0400
Protein: F9ECN6 [Actinomyces sp. oral taxon 448, Actinomyces sp. oral taxon 448 F0400]
Substrates and products: destarched wheat bran + H2O -> ferulic acid + ? (product: enzyme releases ferulic acid from destarched wheat bran when combined with a xylanase preparation) [Actinomyces sp. oral taxon 448, Actinomyces sp. oral taxon 448 F0400]; ethyl ferulate + H2O -> ethanol + ferulic acid [Actinomyces sp. oral taxon 448, Actinomyces sp. oral taxon 448 F0400]; methyl caffeate + H2O -> methanol + caffeic acid [Actinomyces sp. oral taxon 448, Actinomyces sp. oral taxon 448 F0400]; methyl p-coumarate + H2O -> methanol + p-coumarate [Actinomyces sp. oral taxon 448, Actinomyces sp. oral taxon 448 F0400]
Activators (+): NaCl (1 M, 115% of initial activity) [Actinomyces sp. oral taxon 448]
KM: 1.33 mM for ethyl ferulate (pH 9.0, 30°C) [Actinomyces sp. oral taxon 448]; 2.79 mM for methyl caffeate (pH 9.0, 30°C) [Actinomyces sp. oral taxon 448]
kcat: 10.53 s-1 for ethyl ferulate (pH 9.0, 30°C) [Actinomyces sp. oral taxon 448]; 278 s-1 for methyl caffeate (pH 9.0, 30°C) [Actinomyces sp. oral taxon 448]
kcat/KM: 7.9 mM-1 s-1 for ethyl ferulate (pH 9.0, 30°C) [Actinomyces sp. oral taxon 448]; 99.6 mM-1 s-1 for methyl caffeate (pH 9.0, 30°C) [Actinomyces sp. oral taxon 448]
Specific activity: 174.4 µmol/min/mg (substrate methyl p-coumarate, pH 6.5, 30°C) [Actinomyces sp. oral taxon 448]; 477.6 µmol/min/mg (substrate methyl caffeate, pH 6.5, 30°C) [Actinomyces sp. oral taxon 448]
Variants: exprression in Escherichia coli with and without its putative signal peptide. The truncated form has less than 10% relative activity compared to the full length and is more prone to aggregation after purification [Actinomyces sp. oral taxon 448]
pH optimum: 9 [Actinomyces sp. oral taxon 448]
pH range: 6.5 (more than 90% of maximum activity) [Actinomyces sp. oral taxon 448]
Temperature optimum: 30 °C [Actinomyces sp. oral taxon 448]
Thermal stability: 41.5 °C (standard buffer, thermal unfolding temperature) [Actinomyces sp. oral taxon 448]; 74 °C (presence of 2.5 M sodium malonate, thermal unfolding temperature) [Actinomyces sp. oral taxon 448]
Cloning: expression in Escherichia coli [Actinomyces sp. oral taxon 448]
Renaturation: after treatment above the thermal denaturation temperature followed by cooling to room temperature, FaeI demonstrates spontaneous refolding into an active state [Actinomyces sp. oral taxon 448]
Names used: CinI [Actinomyces sp. oral taxon 448]; FaeI [Actinomyces sp. oral taxon 448]